MNXR191845: S-adenosyl-L-methionine:(indol-3-yl)pyruvate C3-methyltransferase

Reaction: S-adenosyl-L-homocysteine + (R)-3-(indol-3-yl)-2-oxobutanoate + H(+) = S-adenosyl-L-methionine + indole-3-pyruvate
Mass and charge balanced.
EC numbers: 2.1.1.47 (indolepyruvate C-methyltransferase)

The same reaction in each source database:
- KEGG R01972 (S-adenosyl-L-methionine:(indol-3-yl)pyruvate C3-methyltransferase): S-Adenosyl-L-methionine + Indolepyruvate <=> S-Adenosyl-L-homocysteine + (R)-3-(Indol-3-yl)-2-oxobutyrate
- MetaCyc RXN-17530: S-adenosyl-L-methionine + (indol-3-yl)pyruvate => S-adenosyl-L-homocysteine + (R)-3-(indol-3-yl)-2-oxobutanoate + H+
- Rhea 12112: indole-3-pyruvate + S-adenosyl-L-methionine = (R)-3-(indol-3-yl)-2-oxobutanoate + S-adenosyl-L-homocysteine + H(+)
- ModelSEED rxn01448 (S-Adenosyl-L-methionine:indolepyruvate C-methyltransferase; R01972; S-adenosyl-L-methionine: (indol-3-yl)pyruvate C-methyltransferase; S-adenosyl-L-methionine:indolepyruvate C-methyltransferase; indolepyruvate 3-methyltransferase; indolepyruvate C-methyltransferase; indolepyruvate methyltransferase; indolepyruvic acid methyltransferase): S-Adenosyl-L-methionine + Indolepyruvate = S-Adenosyl-homocysteine + H+ + (S)-beta-Methylindolepyruvate
